Mitomycin
KEGG compound C06681
Also called: Mitomycin C

Properties
Formula: C15H18N4O5
Exact mass: 334.1277
Mol weight: 334.33

Classification
Compounds with biological roles > Antibiotics > Others > Quinones

Comment
Same as: D00208

Cross-references
CAS: 50-07-7
PubChem: 8906
ChEBI: 27504
KNApSAcK: C00018668
NIKKAJI: J64.512E
